Disease: Amish infantile epilepsy syndrome
KEGG disease H00996
Category: Nervous system disease

Amish infantile epilepsy syndrome is an autosomal recessive, infantile-onset symptomatic epilepsy associated with developmental stagnation and blindness. A mutation in SIAT9, which is predicted to result in the premature termination of the GM3 synthase enzyme, has been identified.

[Genes]
  ST3GAL5 (ST3 beta-galactoside alpha-2,3-sialyltransferase 5)

[Pathways]
  Glycosphingolipid biosynthesis - ganglio series

[Cross-references]
  OMIM:

[References]
  Simpson MA et al. Infantile-onset symptomatic epilepsy syndrome caused by a homozygous loss-of-function mutation of GM3 synthase. Nat Genet 36:1225-9 (2004)
